A drug

Properties:
* Formula: C26H36O3
* Exact mass: 396.2664
* Mol weight: 396.56

Efficacy:
* Menstruation disorder agent, Estrogen receptor agonist

Targets:
* NR3A (ESR)

Pathways of the targets:
* Estrogen signaling pathway (hsa04915)

Metabolism:
* Enzyme: CYP3A4

Class:
* Hormonal agent
* DG01986  Estrogen
* DG01584  Estrogen receptor agonist
* Metabolizing enzyme substrate
* DG01633  CYP3A/CYP3A4 substrate
* DG02913  CYP3A4 substrate

The drug described above: Estradiol cypionate (USP)
KEGG drug D04063

Classification:
* Anatomical Therapeutic Chemical (ATC) classification > G GENITO URINARY SYSTEM AND SEX HORMONES > G03 SEX HORMONES AND MODULATORS OF THE GENITAL SYSTEM > G03C ESTROGENS > G03CA Natural and semisynthetic estrogens, plain > G03CA03 Estradiol
* USP drug classification > Hormonal Agents, Stimulant/Replacement/Modifying (Sex Hormones/Modifiers) > Estrogens > Estradiol
* Drug groups > Hormonal agent > DG01986  Estrogen > DG00462  Estradiol
* Drug groups > Hormonal agent > DG01584  Estrogen receptor agonist > DG00462  Estradiol
* Drug groups > Metabolizing enzyme substrate > DG01633  CYP3A/CYP3A4 substrate > DG02913  CYP3A4 substrate > DG00462  Estradiol
* Target-based classification of drugs > Nuclear receptors > Estrogen like receptors > Estrogen receptor > NR3A (ESR)
* Drug metabolizing enzymes and transporters [br08309.html] > Drug metabolizing enzymes

Comment:
* Estrogen
* Same as: C14640
* ATC code: G03CA03
* Chemical structure group: DG00462
* Product (DG00462): D00105<JP/US> D01413<JP/US> D04061<US> D04063<US> D07918<US>

Cross-references:
* CAS: 313-06-4
* PubChem: 47206020
* ChEBI: 34745
* LigandBox: D04063
* J-GLOBAL: J5.661H
